NRAS (Homo sapiens): relations recorded in Comparative Toxicogenomics Database
This database curates links between chemicals and genes. Its gene-to-gene pairs are inferred by rule, often only because both genes are linked to the same chemical, so the cited papers may not show a direct effect.

NRAS changes the state of MAPK1 [PMID 3287375, 8635462, 10228164, 11689445, 11726503, 12904306 and 33 more]; MAPK3 [PMID 3287375, 15035987, 15630448, 16364920, 16879721, 17603482 and 26 more].
NRAS controls expression of CEBPB [PMID 18444174]; PTGS2 [PMID 18444174]; TNFRSF10B [PMID 27222248].
NRAS has its expression controlled by FGF2 [PMID 37664457]; IGF1R [PMID 23094148].
NRAS is affected by 17beta-estradiol [PMID 23094148]; Arsenic [PMID 19945496]; Copper [PMID 24690739, 30911355]; FR900359 [PMID 37730182]; Glyphosate [PMID 31295307]; L-744,832 [PMID 16156861]; Resveratrol [PMID 23557933]; Vitamin E [PMID 19244175]; antimycin A [PMID 33512557]; aristolochic acid A [PMID 33212167]; benzo[a]pyrene diol epoxide I [PMID 18567617]; cadmium dichloride [PMID 23811327]; cannabidiol [PMID 30096889]; carbamazepine [PMID 24752500]; chelator [PMID 30911355]; copper(II) sulfate [PMID 19549813]; cyclosporin A [PMID 25562108]; daunorubicin [PMID 12656675]; deguelin [PMID 33512557]; diclofenac [PMID 24752500]; dicrotophos [PMID 28302478]; disulfiram [PMID 24690739]; hydroquinone [PMID 26047893]; ivermectin [PMID 32959892]; lovastatin [PMID 16156861].
NRAS is affected by metformin [PMID 29309887]; microcystin-LR [PMID 17654400, 28062358]; nickel atom [PMID 20053437, 24768652, 25583101]; ouabain [PMID 28795476]; ozone [PMID 23033980]; paclitaxel [PMID 29309887]; paracetamol [PMID 21420995, 33387578]; quercetin [PMID 10652438, 21308698]; sodium arsenite [PMID 24431212]; sorafenib [PMID 26409325]; temozolomide [PMID 31758290]; valproic acid [PMID 23179753, 25979313, 27188386, 29154799].